MNXR133725: penicillin amidase

Reaction: Methyl benzeneacetate + H2O = H(+) + methanol + 2-phenylacetate
Mass and charge balanced.
Compounds:
- Methyl benzeneacetate (MNXM128011; chebi:167404), C9H10O2, charge 0, SMILES COC(=O)CC1=CC=CC=C1
- H2O (WATER; mnx:WATER), H2O, charge 0, SMILES [H]O[H]
- H(+) (MNXM1; mnx:PROTON), H, charge 1, SMILES [H+]
- methanol (MNXM729799; chebi:17790), CH4O, charge 0, SMILES [H]OC([H])([H])[H]
- 2-phenylacetate (MNXM737265; chebi:18401), C8H7O2, charge -1, SMILES O=C([O-])CC1=CC=CC=C1
EC numbers: 3.5.1.11 (penicillin amidase)

The same reaction in each source database:
- SABIO-RK 8150: H2O + Methyl 2-phenylacetate = Methanol + Phenylacetic acid
